Regulon: HutC regulon
Organism: Erwinia amylovora ATCC 49946
Source: RegPrecise 3
Regulator type: Transcription factor
Regulation mode: repressor
Size: 7 genes in 4 operons
Method: comparative genomics reconstruction; positions are relative to the first gene's start codon
Biological process: Histidine utilization
Effector: cis-Urocanic acid
Regulator family: GntR/Others
Regulator locus tag: EAM_1255
Regulog: HutC - Enterobacteriales

Regulated operons:
Operon hutH-hutU
  Sites: GTAGTTGTATAGACAAGAAT at -93 (score 5); AGACAAGAATATACAAATGT at -83 (score 4.2)
  hutH (EAM_1254): Histidine ammonia-lyase (EC 4.3.1.3)
  hutU (EAM_1253): Urocanate hydratase (EC 4.2.1.49)
Operon hutC
  Sites: ACATTTGTATATTCTTGTCT at -212 (score 4.2); ATTCTTGTCTATACAACTAC at -202 (score 5)
  hutC (EAM_1255): Histidine utilization repressor, GntR family
Operon hutI-hutG
  Site: GAGGTTGTATATACATATAC at -63 (score 4.6)
  hutI (EAM_1258): Imidazolonepropionase (EC 3.5.2.7)
  hutG (EAM_1259): N-formylglutamate deformylase (EC 3.5.1.68)
Operon hutF-hutD
  Site: GTATATGTATATACAACCTC at -38 (score 4.6)
  hutF (EAM_1257): Formiminoglutamic iminohydrolase (EC 3.5.3.13)
  hutD (EAM_1256): Conserved hypothetical protein related to histidine degradation
